Automatic matches of the figure's words to Homo sapiens gene names (unchecked): OTUB1, TLR2, TLR1, TLR6, TLR5, OTUB2, OTULIN, MYD88, TRAF6, TLR8, TLR9, TLR7, OTUD1, TRAF3, USP25, USP19, USP2, USP7, TBK1, IRF3, IRF7, USP1, USP15, USP4, IRF9, USP39, OTUD3, USP18, USP20, OTUD4, USP13, USP27X, USP49, CGAS, CYLD

Caption: Regulation of host-encoded DUBs in innate immune response. Toll-like receptors (TLRs) are a type of pattern-recognition receptors (PRRs) that recognize pathogen-associated molecular patterns (PAMPs) and subsequently change their conformation to initiate downstream signaling. TLRs are located on the cell membrane, phagosome membrane, endosome, and endoplasmic reticulum (TLRs on endosomes and endoplasmic reticulum are not shown). TLRs can activate the expression of NF-κB or IRF3 and subsequently induce the expression of inflammatory cytokines or IFN-β in the nucleus. Activated TLRs recruit adaptor proteins, including TIRAP, MyD88, TRAM, and TRIF. First, the adaptors interact with IRAKs and TRAF6 and then activate NF-κB through the TAK1-IKK-IκB axis. Second, the adaptors mediate the expression of IRF3 via TRIF-TRAF3-TBK1 signaling. In addition, another PRR, RIG-I, which belongs to the RIG-I-like receptors (RLRs) family, is responsible for sensing RNA of pathogens. It interacts with MAVS, which further induces both NF-κB and IRF3. Stimulator of interferon genes (STING), located on the endoplasmic reticulum senses cytoplasmic DNA and regulates IFN signaling by activating TBK1 and IRF3. IFN-β induces the phosphorylation of JAK and expression of interferon-stimulated genes (ISGs) by activating the downstream JAK-STAT pathway. Host-encoded DUBs interact with the above signaling molecules to modulate the innate immune response. Their deubiquitinating function and substrates are shown in the schematic.
Paper: The Role of Deubiquitinases in Virus Replication and Host Innate Immune Response. Qinglin Zhang, et al. Front Microbiol. 2022;13:839624. PMC8908266, F1
Pathway figure: Deubiquitinases in Virus Replication and Host Innate Immune Response
